2-Methylbenzyl alcohol (cpd04451) in ModelSEED biochemistry

formula C8H10O, charge 0, mass 122.0; SMILES Cc1ccccc1CO; InChIKey XPNGNIFUDRPBFJ-UHFFFAOYSA-N

KEGG C07213

Formed in:
- NADH + O2 + H+ + o-Xylene => H2O + NAD + 2-Methylbenzyl alcohol (rxn03742, EC 1.14.15.-)
- O2 + o-Xylene + Reduced rubredoxin <=> H2O + 2-Methylbenzyl alcohol + Oxidized rubredoxin (rxn06922, EC 1.14.15.-)
Consumed in:
- NAD + 2-Methylbenzyl alcohol <=> NADH + H+ + o-Tolualdehyde (rxn03650, EC 1.1.1.90)